Curated chemical-gene interactions, Comparative Toxicogenomics Database
Organism: Gallus gallus

Interactions in context:
- the compound inhibits the reaction [[6-fluorotestosterone co-treated with Norgestrel] binds to and results in increased activity of AR protein] (PMID 33049310)
- the compound binds to and results in increased activity of ESR1 protein (PMID 33049310)

Compound: alpha-isomethylionone (MeSH C494862)
